Target: MRPS31
Organism: Homo sapiens
Identifier: Q92665
Protein name: Small ribosomal subunit protein mS31

Regulation collected from pathway and interaction resources:
- FOXP3 (Forkhead box protein P3) regulates transcription of MRPS31 [HTRIdb; PMID 20554955]
- Binding partners, no direction known: EIF6 [HPRD, SPIKE; PMID 16169070]; STAT3 [InnateDB, Lit-BM-17; PMID 21988832]

Intercellular roles and location: intracellular